TMPRSS2 (transmembrane serine protease 2)
Homo sapiens, CollecTRI2

Regulator class: other regulator or complex
Content: signed links from curated resources and from text mining of abstracts (ExTRI2); counts in brackets are statements of an increase or a decrease

Activated targets (1):
- HGF (hepatocyte growth factor): SIGNOR (2 up, 0 down); PMID 25122198
